NFATC2IP (nuclear factor of activated T-cells, cytoplasmic, calcineurin-dependent 2 interacting protein)
Signalling relations curated in SPIKE. Organism: Homo sapiens.

- Upstream: MIR122 inhibits (-) NFATC2IP. Luciferase activity assay [Tsai 2009, PMID 19296470]
- Interacts with: RNF4 (IP) [PMID 17762865]